Category: All other tissues tested
Organism: Homo sapiens
Source: UniProt tissue, tissue

Members (8):
1. GAPT, GTF2IRD1, HSD17B7, ITIH5, PCDH10, PCDH19, PLEKHB1, UBXN8